Enzyme: D-alanine 2-hydroxymethyltransferase
EC 2.1.2.7
Class: Transferases > Transferring one-carbon groups > Hydroxymethyl-, formyl- and related transferases
Systematic name: 5,10-methylenetetrahydrofolate:D-alanine 2-hydroxymethyltransferase
Also called: 2-methylserine hydroxymethyltransferase

[Reaction]
- 5,10-methylenetetrahydrofolate + D-alanine + H2O = tetrahydrofolate + 2-methylserine

[Reactions in KEGG]
- 5,10-Methylenetetrahydrofolate + D-Alanine + H2O <=> Tetrahydrofolate + 2-Methylserine (R01225)

[Substrates]
- 5,10-methylenetetrahydrofolate; D-alanine; H2O

[Products]
- tetrahydrofolate; 2-methylserine

[Pathways]
- One carbon pool by folate (map00670)
- Metabolic pathways (map01100)

[Comment]
- Also acts on 2-hydroxymethylserine.

[History]
- EC 2.1.2.7 created 1972

[References]
- WILSON EM and SNELL EE. Metabolism of alpha-methylserine. I. alpha-Methylserine hydroxymethyltransferase. J Biol Chem 237:3171-9 (1962) PMID:14001018
